Organism: Heliothis virescens (Tobacco budworm moth)

Member: Triosephosphate isomerase, gene Tpi, UniProt P55275, EC 5.3.1.1
  D-glyceraldehyde 3-phosphate = dihydroxyacetone phosphate [RHEA:18585]

Pathway: gluconeogenesis (carbohydrate biosynthesis) in Heliothis virescens (Tobacco budworm moth).
